Membrane Transport (pathway) (part 1 of 2)

ModelSEED model template for archaea, version 6. Each reaction is followed by the functional roles that bring it into a model.

H2O + Choline sulfate => Sulfate + H+ + Choline (rxn00756; conditional)
  requires: Choline-sulfatase (EC 3.1.6.6)
Phosphoenolpyruvate [cytosol] + TRHL [extracellular] => Pyruvate [cytosol] + Trehalose 6-phosphate [cytosol] (rxn02005; conditional)
  requires: PTS system, trehalose-specific IIB component (EC 2.7.1.69) AND PTS system, trehalose-specific IIC component (EC 2.7.1.69) AND Phosphoenolpyruvate-protein phosphotransferase of PTS system (EC 2.7.3.9) AND Phosphocarrier protein of PTS system AND PTS system, trehalose-specific IIC component AND PTS system, trehalose-specific IIBC component (EC 2.7.1.69) AND PTS system, trehalose-specific IIA component (EC 2.7.1.201) AND PTS system, trehalose-specific IIB component (EC 2.7.1.201) AND PTS system, trehalose-specific IIA component (EC 2.7.1.69)
Phosphoenolpyruvate [cytosol] + GLUM [extracellular] <=> Pyruvate [cytosol] + D-Glucosamine phosphate [cytosol] (rxn05569; conditional)
  requires: Phosphoenolpyruvate-protein phosphotransferase of PTS system (EC 2.7.3.9) AND Phosphocarrier protein of PTS system
Phosphoenolpyruvate [cytosol] + Sucrose [extracellular] <=> Pyruvate [cytosol] + 6-Phosphosucrose [cytosol] (rxn05655; conditional)
  requires: PTS system, sucrose-specific IIB component (EC 2.7.1.69) AND Phosphoenolpyruvate-protein phosphotransferase of PTS system (EC 2.7.3.9) AND Phosphocarrier protein of PTS system AND PTS system, sucrose-specific IIC component (EC 2.7.1.69) AND PTS system, sucrose-specific IIA component (EC 2.7.1.211) AND PTS system, sucrose-specific IIC component AND PTS system, sucrose-specific IIA component (EC 2.7.1.69) AND glucose/sucrose specific PTS system IIB component AND PTS system, sucrose-specific IIB component (EC 2.7.1.211)
D-Glucose [extracellular] + Phosphoenolpyruvate [cytosol] => Pyruvate [cytosol] + D-glucose-6-phosphate [cytosol] (rxn05226; conditional)
  requires: PTS system, glucose-specific IIB component (EC 2.7.1.69) AND PTS system, glucose-specific IIA component (EC 2.7.1.69) AND PTS system, glucose-specific IIC component (EC 2.7.1.69) AND PTS system, glucose-specific IIABC component (ptsG) AND Phosphocarrier protein of PTS system AND PTS system glucose-specific IIABC component AND PTS system, glucose-specific IIBC component (EC 2.7.1.69) AND PTS system glucose-specific enzyme IIB component AND PTS system, maltose and glucose-specific IIA component (EC 2.7.1.69) AND glucose PTS, EIIA( EC:2.7.1.69 ) AND PTS system, glucose-specific IIA component AND Phosphoenolpyruvate-protein phosphotransferase of PTS system (EC 2.7.3.9) AND PTS system, glucose-specific IIABC component (EC 2.7.1.69) AND PTS system, glucose-specific IIB component (EC 2.7.1.199) AND PTS system, maltose and glucose-specific IIC component AND PTS system, maltose and glucose-specific IIB component (EC 2.7.1.69) AND PTS system, maltose and glucose-specific IIC component (EC 2.7.1.69) AND PTS system, glucose-specific IIC component AND PTS system, glucose-specific IIA component (EC 2.7.1.199) AND Phosphotransferase system, phosphocarrier protein HPr AND PTS system, maltose and glucose-specific IIA component AND PTS system, IIA component AND PTS system, maltose and glucose-specific IIB component (EC 2.7.1.208) AND glucose/sucrose specific PTS system IIB component
Phosphoenolpyruvate [cytosol] + D-Fructose [extracellular] => Pyruvate [cytosol] + D-fructose-1-phosphate [cytosol] (rxn05560; conditional)
  requires: PTS system, fructose-specific IIA component (EC 2.7.1.69) AND PTS system, fructose-specific IIC component (EC 2.7.1.69) AND Phosphoenolpyruvate-protein phosphotransferase of PTS system (EC 2.7.3.9) AND PTS system, fructose-specific IIB component (EC 2.7.1.69) AND Phosphocarrier protein of PTS system AND Fructose-specific phosphocarrier protein HPr (EC 2.7.1.69) AND Fructose-specific phosphocarrier protein HPr AND PTS system, fructose-specific IID component (EC 2.7.1.69) AND PTS system fructose-like IIB component 2 precursor (EC 2.7.1.69) AND PTS system, fructose-specific IIC component AND PTS system fructose-like IIC component precursor (EC 2.7.1.69) AND PTS system fructose-like IIB component 1 precursor (EC 2.7.1.69) AND PTS system, fructose-specific IIA component (EC 2.7.1.202) AND PTS system, fructose-specific IIBC component (EIIBC-Fru) (Fructose- permease IIBC component) (Phosphotransferase enzyme II, BC component) (EC 2.7.1.69) AND PTS system, fructose-specific IID component AND PTS system, fructose-specific IIABC component (EC 2.7.1.69) AND PTS system, mannitol/fructose-specific IIA component (EC 2.7.1.69) AND PTS system, fructose-specific IIB component (EC 2.7.1.202) AND PTS system, fructose-specific IIA component AND PTS system, mannitol/fructose-specific enzyme II, B component AND PTS system, fructose-specific IIBC component (EC 2.7.1.69)
Phosphoenolpyruvate [cytosol] + Maltose [extracellular] <=> Pyruvate [cytosol] + maltose-6-phosphate [cytosol] (rxn05607; conditional)
  requires: Phosphocarrier protein of PTS system AND PTS system, maltose and glucose-specific IIB component (EC 2.7.1.69) AND PTS system, maltose and glucose-specific IIC component (EC 2.7.1.69) AND Phosphoenolpyruvate-protein phosphotransferase of PTS system (EC 2.7.3.9) AND PTS system, maltose and glucose-specific IIA component (EC 2.7.1.69) AND PTS system, maltose-specific IIB component (EC 2.7.1.208) AND PTS system, maltose-specific IIB component (EC 2.7.1.69) AND PTS system, maltose-specific IIA component (EC 2.7.1.208) AND PTS system, maltose and glucose-specific IIA component AND PTS system, maltose-specific IIC component AND Maltoporin (maltose/maltodextrin high-affinity receptor, phage lambda receptor protein) AND PTS system, maltose and glucose-specific IIB component (EC 2.7.1.208) AND PTS system, maltose and glucose-specific IIC component
Phosphoenolpyruvate [cytosol] + D-Mannose [extracellular] => Pyruvate [cytosol] + D-mannose-6-phosphate [cytosol] (rxn05610; conditional)
  requires: PTS system, mannose-specific IIA component (EC 2.7.1.69) AND PTS system, mannose-specific IIC component (EC 2.7.1.69) AND Phosphocarrier protein of PTS system AND PTS system, mannose-specific IIB component (EC 2.7.1.69) AND Phosphoenolpyruvate-protein phosphotransferase of PTS system (EC 2.7.3.9) AND PTS system, fructose- and mannose-inducible IIA component (EC 2.7.1.69) AND PTS system, mannose-specific IIC component AND PTS system, fructose- and mannose-inducible IID component (EC 2.7.1.69) AND PTS system, mannose-specific IIA component AND PTS system, mannose-specific IID component (EC 2.7.1.69) AND PTS system, fructose- and mannose-inducible IIB component (EC 2.7.1.69) AND PTS system, fructose- and mannose-inducible IIC component (EC 2.7.1.69) AND PTS system, fructose- and mannose-inducible IID component AND PTS system, fructose- and mannose-inducible IIC component AND PTS system, mannose-specific IIAB component (EC 2.7.1.69) AND PTS system, mannose-specific IID component AND PTS system, fructose- and mannose-inducible IIB component AND PTS system, mannose-specific IIA component (EC 2.7.1.191) AND PTS system, mannose-specific IIB component (EC 2.7.1.191) AND PTS system, fructose- and mannose-inducible IIA component
H2O + NAD + Formylmethanofuran => NADH + CO2 + Methanofuran (rxn11938; conditional)
  requires: (Formylmethanofuran dehydrogenase subunit B (EC 1.2.99.5) AND Formylmethanofuran dehydrogenase subunit D (EC 1.2.99.5) AND Formylmethanofuran dehydrogenase subunit C (EC 1.2.99.5) AND Formylmethanofuran dehydrogenase subunit A (EC 1.2.99.5)) OR Formylmethanofuran dehydrogenase (molybdenum) subunit D (EC 1.2.99.5) OR Formylmethanofuran dehydrogenase (tungsten) subunit D (EC 1.2.99.5) OR Formylmethanofuran dehydrogenase (molybdenum) subunit C (EC 1.2.99.5) OR Formylmethanofuran dehydrogenase (molybdenum) subunit B (EC 1.2.99.5) OR Formylmethanofuran dehydrogenase (tungsten) subunit C (EC 1.2.99.5)
H2O [cytosol] + ATP [cytosol] + L-Glutamate [extracellular] => ADP [cytosol] + Phosphate [cytosol] + L-Glutamate [cytosol] + H+ [cytosol] (rxn05146; conditional)
  requires: (Glutamate/glutamine/aspartate/asparagine ABC transporter, permease protein 1 BztB AND Glutamate/glutamine/aspartate/asparagine ABC transporter, permease protein 2 BztC AND Glutamate/glutamine/aspartate/asparagine ABC transporter, ATP-binding protein AND Glutamate/glutamine/aspartate/asparagine ABC transporter, ATP-binding protein BztD AND Glutamate/glutamine/aspartate/asparagine ABC transporter, periplasmic substrate-binding protein AND Glutamate/glutamine/aspartate/asparagine ABC transporter, substrate-binding protein BztA) OR (Glutamate ABC transporter, periplasmic glutamine-binding protein AND Glutamate ABC transporter, ATP-binding protein GluA AND Glutamate-binding protein of ABC transporter system AND Glutamate ABC transporter, permease protein 1 GluC AND Glutamate ABC transporter, permease protein 2 GluD AND Glutamate ABC transporter, substrate-binding protein GluB) OR (Glutamate/aspartate ABC transporter, substrate-binding protein GltI (TC 3.A.1.3.4) AND Glutamate Aspartate transport system permease protein gltK (TC 3.A.1.3.4) AND Glutamate Aspartate periplasmic binding protein precursor gltI (TC 3.A.1.3.4) AND Glutamate/aspartate ABC transporter, ATP-binding protein GltL (TC 3.A.1.3.4) AND Glutamate Aspartate transport ATP-binding protein gltL (TC 3.A.1.3.4) AND Glutamate/aspartate ABC transporter, permease protein GltJ (TC 3.A.1.3.4) AND Glutamate Aspartate transport system permease protein gltJ (TC 3.A.1.3.4) AND Glutamate/aspartate ABC transporter, permease protein GltK (TC 3.A.1.3.4))
H2O [cytosol] + ATP [cytosol] + Mn2+ [extracellular] => ADP [cytosol] + Phosphate [cytosol] + Mn2+ [cytosol] + H+ [cytosol] (rxn05149; conditional)
  requires: Manganese ABC transporter, inner membrane permease protein SitC AND Manganese ABC transporter, periplasmic-binding protein SitA AND Manganese ABC transporter, inner membrane permease protein SitD AND Manganese ABC transporter, ATP-binding protein SitB AND Mn2+/Zn2+ ABC transporter, ATP-binding protein AND Zinc/manganese ABC transporter substrate binding protein AND Iron (II) and Manganese ABC transporter, ATP-binding component AND zinc/manganese ABC transporter permease protein AND Manganese ABC transporter, ATP-binding protein AND Iron (II) and Manganese ABC transporter, inner membrane component
Mn2+ [extracellular] + H+ [extracellular] => Mn2+ [cytosol] + H+ [cytosol] (rxn05618; conditional)
  requires: Manganese transport protein MntH
H2O [cytosol] + ATP [cytosol] + L-Aspartate [extracellular] => ADP [cytosol] + Phosphate [cytosol] + L-Aspartate [cytosol] + H+ [cytosol] (rxn05152; conditional)
  requires: Glutamate Aspartate periplasmic binding protein precursor gltI (TC 3.A.1.3.4) AND Glutamate Aspartate transport system permease protein gltK (TC 3.A.1.3.4) AND Glutamate Aspartate transport system permease protein gltJ (TC 3.A.1.3.4) AND Glutamate Aspartate transport ATP-binding protein gltL (TC 3.A.1.3.4) AND Glutamate/aspartate ABC transporter, substrate-binding protein GltI (TC 3.A.1.3.4) AND Glutamate/glutamine/aspartate/asparagine ABC transporter, permease protein 1 BztB AND Glutamate/glutamine/aspartate/asparagine ABC transporter, permease protein 2 BztC AND Glutamate/glutamine/aspartate/asparagine ABC transporter, ATP-binding protein AND Glutamate/glutamine/aspartate/asparagine ABC transporter, ATP-binding protein BztD AND Glutamate/glutamine/aspartate/asparagine ABC transporter, periplasmic substrate-binding protein AND Glutamate/aspartate ABC transporter, permease protein GltK (TC 3.A.1.3.4) AND Glutamate/aspartate ABC transporter, ATP-binding protein GltL (TC 3.A.1.3.4) AND Glutamate/glutamine/aspartate/asparagine ABC transporter, substrate-binding protein BztA AND Glutamate/aspartate ABC transporter, permease protein GltJ (TC 3.A.1.3.4)
H2O [cytosol] + ATP [cytosol] + L-Glutamine [extracellular] => ADP [cytosol] + Phosphate [cytosol] + L-Glutamine [cytosol] + H+ [cytosol] (rxn05155; conditional)
  requires: (Glutamine ABC transporter, periplasmic glutamine-binding protein (TC 3.A.1.3.2) AND Glutamine transport system permease protein glnP (TC 3.A.1.3.2) AND Glutamine transport ATP-binding protein glnQ (TC 3.A.1.3.2) AND Glutamine ABC transporter, ATP-binding protein AND Glutamine ABC transporter, ATP-binding protein GlnQ AND Glutamine ABC transporter, substrate-binding protein GlnH AND Glutamine ABC transporter substrate-binding protein AND amino acid (glutamine) ABC transporter, periplasmic amino acid binding protein AND Glutamine ABC transporter, substrate binding and permease protein AND glutamine ABC transporter, periplasmic glutamine-binding protein AND glutamine ABC transporter, permease protein (glnP)) OR (Glutamate/glutamine/aspartate/asparagine ABC transporter, permease protein 1 BztB AND Glutamate/glutamine/aspartate/asparagine ABC transporter, permease protein 2 BztC AND Glutamate/glutamine/aspartate/asparagine ABC transporter, ATP-binding protein AND Glutamate/glutamine/aspartate/asparagine ABC transporter, ATP-binding protein BztD AND Glutamate/glutamine/aspartate/asparagine ABC transporter, periplasmic substrate-binding protein AND Glutamate/glutamine/aspartate/asparagine ABC transporter, substrate-binding protein BztA)
H2O [cytosol] + ATP [cytosol] + L-Leucine [extracellular] => ADP [cytosol] + Phosphate [cytosol] + H+ [cytosol] + L-Leucine [cytosol] (rxn05161; conditional)
  requires: High-affinity branched-chain amino acid transport system permease protein LivH (TC 3.A.1.4.1) AND Branched-chain amino acid ABC transporter, ATP-binding protein LivF (TC 3.A.1.4.1) AND Branched-chain amino acid ABC transporter, periplasmic amino acid-binding protein, putative AND Branched-chain amino acid ABC transporter, amino acid-binding protein (TC 3.A.1.4.1) AND Branched-chain amino acid transport system permease protein livM (TC 3.A.1.4.1) AND branched-chain amino acid ABC transporter permease protein AND Branched-chain amino acid ABC transporter, ATP-binding protein AND Branched-chain amino acid ABC transporter, amino acid-binding protein AND Branched-chain amino acid transport ATP-binding protein livF (TC 3.A.1.4.1) AND Leucine-specific ABC transporter, substrate-binding protein LivK (TC 3.A.1.4.1) AND Branched-chain amino acid transport ATP-binding protein livG (TC 3.A.1.4.1) AND ABC transporter, ATP-binding protein 1 (cluster 4, leucine/isoleucine/valine/benzoate) AND ABC transporter, ATP-binding protein 2 (cluster 4, leucine/isoleucine/valine/benzoate) AND Branched-chain amino acid ABC transporter, periplasmic substrate- binding protein AND Branched-chain amino acid ABC transporter, periplasmic amino acid- binding protein AND Branched-chain amino acid ABC transporter, substrate-binding protein LivJ (TC 3.A.1.4.1) AND Branched-chain amino acid ABC transporter, binding protein AND High-affinity leucine-specific transport system, periplasmic binding protein livK (TC 3.A.1.4.1) AND Branched-chain amino acid ABC transporter, permease protein LivH (TC 3.A.1.4.1) AND Branched-chain amino acid ABC transporter, ATP-binding protein LivG (TC 3.A.1.4.1) AND Branched-chain amino acid ABC transporter, permease protein LivM (TC 3.A.1.4.1)
H2O [cytosol] + ATP [cytosol] + L-Proline [extracellular] => ADP [cytosol] + Phosphate [cytosol] + H+ [cytosol] + L-Proline [cytosol] (rxn05165; conditional)
  requires: (Glycine betaine/L-proline ABC transporter, glycine betaine/L-proline- binding/permease protein AND L-proline glycine betaine ABC transport system permease protein ProV (TC 3.A.1.12.1) AND Glycine betaine/L-proline transport substrate-binding protein ProX (TC 3.A.1.12.1) AND L-proline glycine betaine binding ABC transporter protein proX (TC 3.A.1.12.1) AND Glycine betaine/L-proline transport ATP-binding protein ProV (TC 3.A.1.12.1) AND Glycine betaine/L-proline transport system permease protein ProW (TC 3.A.1.12.1) AND L-proline glycine betaine ABC transport system permease protein ProW (TC 3.A.1.12.1) AND Glycine betaine/proline ABC transporter, periplasmic glycine betaine/proline-binding protein AND Glycine betaine/L-proline ABC transporter, periplasmic substrate- binding protein) OR (Histidine, proline, and proline betaine ABC transporter, substrate-binding protein HutV AND Histidine, proline, and proline betaine ABC transporter, permease protein HutW AND Histidine, proline, and proline betaine ABC transporter, substrate-binding protein HutX)
H2O [cytosol] + ATP [cytosol] + L-Valine [extracellular] => ADP [cytosol] + Phosphate [cytosol] + H+ [cytosol] + L-Valine [cytosol] (rxn05168; conditional)
  requires: High-affinity branched-chain amino acid transport system permease protein LivH (TC 3.A.1.4.1) AND Branched-chain amino acid ABC transporter, ATP-binding protein LivF (TC 3.A.1.4.1) AND Branched-chain amino acid ABC transporter, periplasmic amino acid-binding protein, putative AND Branched-chain amino acid ABC transporter, amino acid-binding protein (TC 3.A.1.4.1) AND Branched-chain amino acid transport system permease protein livM (TC 3.A.1.4.1) AND branched-chain amino acid ABC transporter permease protein AND Branched-chain amino acid ABC transporter, ATP-binding protein AND Branched-chain amino acid ABC transporter, amino acid-binding protein AND Branched-chain amino acid transport ATP-binding protein livF (TC 3.A.1.4.1) AND Branched-chain amino acid transport ATP-binding protein livG (TC 3.A.1.4.1) AND Branched-chain amino acid ABC transporter, periplasmic substrate- binding protein AND Branched-chain amino acid ABC transporter, periplasmic amino acid- binding protein AND Branched-chain amino acid ABC transporter, substrate-binding protein LivJ (TC 3.A.1.4.1) AND Branched-chain amino acid ABC transporter, binding protein AND Branched-chain amino acid ABC transporter, permease protein LivH (TC 3.A.1.4.1) AND Branched-chain amino acid ABC transporter, ATP-binding protein LivG (TC 3.A.1.4.1) AND Branched-chain amino acid ABC transporter, permease protein LivM (TC 3.A.1.4.1)
H2O [cytosol] + ATP [cytosol] + Thiamin [extracellular] => ADP [cytosol] + Phosphate [cytosol] + H+ [cytosol] + Thiamin [cytosol] (rxn05177; conditional)
  requires: (Thiamin ABC transporter, substrate-binding component AND Thiamin ABC transporter, ATPase component AND Thiamin ABC transporter, transmembrane component AND Thiamin ABC transporter ThiY, substrate-binding component AND Thiamin ABC transporter ThiZ, ATPase component AND Thiamin ABC transporter, ATPase component / Thiamine transport ATP-binding protein thiQ AND Thiamin ABC transporter ThiX, transmembrane component) OR Transmembrane component YkoC of energizing module of thiamin-regulated ECF transporter for HydroxyMethylPyrimidine OR Duplicated ATPase component YkoD of energizing module of thiamin-regulated ECF transporter for HydroxyMethylPyrimidine